Variant: NHERF1 mutation
KEGG variant 9368v1, Homo sapiens
Type: Loss of function
Gene: NHERF1  Na(+)/H(+) exchange regulatory cofactor NHE-RF1

## Variations
- mutations; OmimVar: 604990

## Networks
- Hormone/cytokine signaling (nt06325)

## Diseases
- Nephrolithiasis/osteoporosis, hypophosphatemic (H00888)

## References
- Karim Z et al. NHERF1 mutations and responsiveness of renal parathyroid hormone. N Engl J Med 359:1128-35 (2008) PMID:18784102
